Text mining of the figure suggests these Homo sapiens genes: RUNX2, ITGBL1, TNFAIP3
Text mining of the figure suggests these Mus musculus genes: Runx2, Itgbl1, Tnfaip3

Caption: In detail, for biological function description, tumor-derived ITGBL1-enriched EVs convert primary fibroblasts to CAFs via binding to TNFAIP3 and activating the NF-κB signaling pathway. The ITGBL1-activated CAFs promote CRC stemness, aggressiveness, and EMT by pro-inflammatory cytokines, such as IL-6 and IL-8. CAFs manipulated the TME to support metastatic tumor growth. For the molecular mechanism of ITGBL1 secretion, in primary CRC, the transcription of ITGBL1 was regulated by RUNX2, and the secretion of ITGBL1-loaded EVs was elevated by RUNX2 through the ceramide-dependent EVs secretion pathways mediated by nSMase2.
Paper: Primary tumors release ITGBL1-rich extracellular vesicles to promote distal metastatic tumor growth through fibroblast-niche formation. Qing Ji, et al. Nat Commun. 2020;11:1211. PMC7058049, F9
Pathway figure: Primary tumors release ITGBL1-rich extracellular vesicles to promote distal metastatic tumor growth through fibroblast-niche formation
